Equation: alizarin + UDP-alpha-D-glucose = 1-hydroxy-2-(beta-D-glucosyloxy)-9,10-anthraquinone + UDP + H(+)
Left side:
- alizarin: CHEBI:16866; formula C14H8O4, charge 0; SMILES O=C1c2ccccc2C(=O)c2c1ccc(O)c2O
- UDP-alpha-D-glucose [UDP-α-D-glucose(2−)]: CHEBI:58885; formula C15H22N2O17P2, charge -2; SMILES O=c1ccn([C@@H]2O[C@H](COP(=O)([O-])OP(=O)([O-])O[C@H]3O[C@H](CO)[C@@H](O)[C@H](O)[C@H]3O)[C@@H](O)[C@H]2O)c(=O)[nH]1
Right side:
- 1-hydroxy-2-(beta-D-glucosyloxy)-9,10-anthraquinone [1-hydroxy-2-(β-D-glucosyloxy)-9,10-anthraquinone]: CHEBI:17770; formula C20H18O9, charge 0; SMILES O=C1c2ccccc2C(=O)c2c1ccc(O[C@@H]1O[C@H](CO)[C@@H](O)[C@H](O)[C@H]1O)c2O
- UDP [UDP(3−)]: CHEBI:58223; formula C9H11N2O12P2, charge -3; SMILES O=c1ccn([C@@H]2O[C@H](COP(=O)([O-])OP(=O)([O-])[O-])[C@@H](O)[C@H]2O)c(=O)[nH]1
- H(+) [hydron]: CHEBI:15378; formula H, charge 1; SMILES [H+]
Reaction SMILES (left to right): O=C1C2=C(C=CC=C2)C(=O)C2=C1C=CC(O)=C2O.O=C1C=CN([C@@H]2O[C@H](COP(=O)([O-])OP(=O)([O-])O[C@H]3O[C@H](CO)[C@@H](O)[C@H](O)[C@H]3O)[C@@H](O)[C@H]2O)C(=O)N1>>O=C1C2=C(C=CC=C2)C(=O)C2=C1C=CC(O[C@@H]1O[C@H](CO)[C@@H](O)[C@H](O)[C@H]1O)=C2O.O=C1C=CN([C@@H]2O[C@H](COP(=O)([O-])OP(=O)([O-])[O-])[C@@H](O)[C@H]2O)C(=O)N1.[H+]
Status: approved, chemically balanced.

Literature: PMID:38193

Enzyme classification: EC 2.4.1.103, alizarin 2-beta-glucosyltransferase
Gene Ontology function: GO:0047644 alizarin 2-beta-glucosyltransferase activity
Cross-references: MetaCyc ALIZARIN-2-BETA-GLUCOSYLTRANSFERASE-RXN; KEGG R03573
Rhea entry RHEA:20677.
